# ARHGAP21
Organism: Homo sapiens
Identifier: Q5T5U3
Protein name: Rho GTPase-activating protein 21

Regulation collected from pathway and interaction resources:
1. PTK2B (Protein-tyrosine kinase 2-beta) acts on ARHGAP21 [HPRD, PhosphoPoint; PMID 11238453]
2. Signalling regulators without a cited paper, each acts on ARHGAP21: AURKB [PhosphoSite]
3. AR (Androgen receptor) regulates transcription of ARHGAP21 [HTRIdb; PMID 20610535]
4. Phosphorylation at Ser131 by AURKB [PhosphoSite]
5. Binding partners, no direction known: ARF1 [HPRD, InnateDB; PMID 15793564, 17347647, 19211056]; ARHGAP21 [HINT, InnateDB; PMID 17347647, 19211056]; YWHAZ [HINT, IntAct, SPIKE; PMID 15161933, 33961781, 35271311, 36931259]

Intercellular roles and location: intracellular
NetPath pathways: Thymic stromal lymphopoietin (TSLP)